4-(4-bromophenyl)-3a,4,5,9b-tetrahydro-3H-cyclopenta(c)quinoline-8-sulfonamide
Mus musculus, Comparative Toxicogenomics Database, MeSH C578201

Effects on cell and tissue processes:
- 4-(4-bromophenyl)-3a,4,5,9b-tetrahydro-3H-cyclopenta(c)quinoline-8-sulfonamide results in decreased behavioral response to formalin induced pain, in Foot (PMID 28606623)
